# gamma-Carotene <=> (2'S)-Deoxymyxol 2'-(2,4-di-O-methyl-alpha-L-fucoside)
KEGG reaction R07852

## Equation
gamma-Carotene <=> (2'S)-Deoxymyxol 2'-(2,4-di-O-methyl-alpha-L-fucoside)

## Compounds
  gamma-Carotene (C05435, C40H56)
  (2'S)-Deoxymyxol 2'-(2,4-di-O-methyl-alpha-L-fucoside) (C15935, C48H70O6)

## Substrate-product pairs
  gamma-Carotene / (2'S)-Deoxymyxol 2'-(2,4-di-O-methyl-alpha-L-fucoside) (RC01969)

## Pathways
  Carotenoid biosynthesis (map00906)

## Comment
  multi-step reaction
  see R07552 R07553
